Organism: Saccharomyces cerevisiae S288C
Source: YMDB

Proteins
Alpha-mannosidase (AMS1, YGL156W, P22855)

Pathway: Other glycan degradation